Mitochondrial thioredoxin reductase 2 complex
Organism: Homo sapiens
Complex Portal accession: CPX-26638
Also called: Selenoprotein complex; KIAA1652 complex; TRXR2 complex
Assembly: Homodimer

Flavoprotein complex which reduces thioredoxin/TXN (P10599) to its dithiol-containing form. The complex is present in mitochondria in various tissues and is involved in the regulation of cellular redox reactions, growth and differentiation. Essential for mitochondrial oxygen radical scavenging to protect mitochondria from radical oxygen species (ROS), and thereby cellular dysfunction. Binding to NADPH, results in the transportation of electrons from NADPH via FAD to the disulfide region in the N-terminal active site, and from there onwards to the C-terminal redox center of the adjacent subunit, where substrate reduction occurs.

Properties: Complex formed upon TXNRD2 monomers binding in a head-to-tail manner. The catalytic selenocysteine residue (SeCys) is located in the C-terminal FAD domain. The redox center is located on a solvent-exposed flexible arm which is reactive towards electrophilic inhibitors. Complex differs from the cytoplasmic thioredoxin reductase 1 complex (CPX-26637) due to the presence of an N-terminal 33-amino acid extension which possesses properties characteristic of a mitochondrial translocation signal.

Gene Ontology: mitochondrion (GO:0005739); thioredoxin-disulfide reductase complex (GO:1902515); thioredoxin-disulfide reductase (NADPH) activity (GO:0004791)

Components:
FAD(3-) (CHEBI:57692)
TXNRD2 (Thioredoxin reductase 2, mitochondrial, UniProt Q9NNW7), 2 copies

Disease: Glucocorticoid deficiency 5 (GCCD5) [617825]: A form of glucocorticoid deficiency, a rare autosomal recessive disorder characterized by resistance to ACTH action on the adrenal cortex, adrenal insufficiency and an inability of the adrenal cortex to produce cortisol. It usually presents in the neonatal period or in early childhood with episodes of hypoglycemia and other symptoms related to cortisol deficiency, including failure to thrive, recurrent illnesses or infections, convulsions, and shock. In a small number of patients hypoglycemia can be sufficiently severe and persistent that it leads to serious long-term neurological damage or death. The diagnosis is readily confirmed with a low plasma cortisol measurement in the presence of an elevated ACTH level, and normal aldosterone and plasma renin measurements.
EC: 1.8.1.9
Rhea reactions: RHEA:20345
Reactome: R-HSA-3323058
Evidence: biological system reconstruction evidence based on paralogy evidence used in manual assertion (ECO:0005546)
References: PMID 24601690, PMID 10215850